Candidate Homo sapiens genes, from OCR of the figure and alias matching: GABRA1, CHAC1, HRH3, RARS2, AHCYL1, MTAP, TUBA1B, MAT2B, ASPA, SMOX, PRMT1, TDH, ALAS1, STAT3

Caption: Integrated metabolic, proteomic and transcriptomic functional analysis. The network represents the results from a KEGG pathway analysis of the DEGs (red and blue gene names) and modified proteins (orange gene names) included in Fig. , as well as the metabolites listed in Fig. . Only pathways (nodes) including at least one metabolite and five hits are shown. The complete list of KEGG results are shown in Supplementary Table . Gene names are codified as in Fig. : blue and red gene names correspond to genes the transcripts of which appear as under- or over-represented in AA-treated samples, respectively; orange gene names indicate proteins for which at least one peptide showed more than 20% of its Cys residues as propionamide adducts. KEGG codes (in magenta) represent the metabolites listed in Fig. ; only natural metabolites could be included in the KEGG analysis, and all of them were found underrepresented in the AA-treated metabolome (Fig. ). KEGG codes are the following: C00003, NAD+; C00025, L-Glutamate; C00041, L-Alanine; C00049, L-Aspartate; C00051, GSH; C00127, GSSG; C00386, Carnosine; C00719 Betaine. Ovals show the position of relevant pathways. The central position of L-Glutamate, which participated in most identified pathways, is marked with a red frame.
Paper: Targeting redox metabolism: the perfect storm induced by acrylamide poisoning in the brain. Demetrio Raldúa, et al. Sci Rep. 2020;10:312. PMC6962170, F4
Pathway figure: Integrated metabolic, proteomic and transcriptomic functional analysis
